Pathway: glycerophospholipid metabolism
Organism: Escherichia coli O8 (strain IAI1)

Class: Membrane lipid metabolism

Member: Glycerol-3-phosphate dehydrogenase [NAD(P)+], gene gpsA (ECIAI1_3781), UniProt B7M495, EC 1.1.1.94
  dihydroxyacetone phosphate + NADH + H(+) => sn-glycerol 3-phosphate + NAD(+) [RHEA:11092]
  dihydroxyacetone phosphate + NADPH + H(+) => sn-glycerol 3-phosphate + NADP(+) [RHEA:11096]
  Location: Cytoplasm
  Function: Catalyzes the reduction of the glycolytic intermediate dihydroxyacetone phosphate (DHAP) to sn-glycerol 3-phosphate (G3P), the key precursor for phospholipid synthesis.
  Evidence for the pathway: by sequence model
